MNXR193866: reaction in the MetaNetX namespace

Reaction: (3-amino-4-hydroxyphenyl)arsonous acid (MNXM1132872) + 3 NADP(+) (MNXM5) + 2 H2O (WATER) = 4 H(+) (MNXM1) + 3 NADPH (MNXM738702) + roxarsone (III) (MNXM819596)
Mass and charge balanced.
Compounds:
- (3-amino-4-hydroxyphenyl)arsonous acid (MNXM1132872; metacycM:CPD-24365), C6H8AsNO3, charge 0, SMILES NC1=C(O)C=CC([As](O)O)=C1
- NADP(+) (MNXM5; chebi:58349), C21H25N7O17P3, charge -3, SMILES NC(=O)C1=CC=C[N+]([C@@H]2O[C@H](COP(=O)([O-])OP(=O)([O-])OC[C@H]3O[C@@H](N4C=NC5=C4N=CN=C5N)[C@H](OP(=O)([O-])[O-])[C@@H]3O)[C@@H](O)[C@H]2O)=C1
- H2O (WATER; mnx:WATER), H2O, charge 0, SMILES [H]O[H]
- H(+) (MNXM1; mnx:PROTON), H, charge 1, SMILES [H+]
- NADPH (MNXM738702; chebi:57783), C21H26N7O17P3, charge -4, SMILES NC(=O)C1=CN([C@@H]2O[C@H](COP(=O)([O-])OP(=O)([O-])OC[C@H]3O[C@@H](N4C=NC5=C4N=CN=C5N)[C@H](OP(=O)([O-])[O-])[C@@H]3O)[C@@H](O)[C@H]2O)C=CC1
- roxarsone (III) (MNXM819596; chebi:231974), C6H5AsNO5, charge -1, SMILES O=[N+]([O-])C1=CC([As](O)O)=CC=C1[O-]
EC numbers: 1.7.1.M3

The same reaction in each source database:
- MetaCyc RXN-22380: (3-amino-4-hydroxyphenyl)arsonous acid + 3 NADP+ + 2 H2O <= roxarsone (III) + 3 NADPH + 4 H+
